Reaction: O2 + 3,4-Dehydro-L-proline <-> H2O2 + Pyrrole-2-carboxylate (SABIO-RK)
MetaNetX Reaction: MNXR132748

Streptomyces tendae: With oxygen as acceptor (EC 1.5.3), nikD (Q9X9P9). Source: Nikkomycin biosynthesis: formation of a 4-electron oxidation product during turnover of NikD with its physiological substrate (PMID 15248773).
  - 3,4-Dehydro-L-proline + O2 => H2O2 + Pyrrole-2-carboxylate; recombinant; pH 8, 25 °C; Km(3,4-Dehydro-L-proline) 1.3e-05 ± 2e-06 M, kcat 0.3 ± 0.01667 s^-1, concentration(3,4-Dehydro-L-proline) 2.5e-06 to 5e-05 M, Km(3,4-Dehydro-L-proline) 1.5e-05 ± 2e-06 M, kcat 0.3167 ± 0.01667 s^-1